Pathway figure: Is the Endothelium the Missing Link in the Pathophysiology and Treatment of COVID-19 Complications?
Paper: Is the Endothelium the Missing Link in the Pathophysiology and Treatment of COVID-19 Complications?. Pedro Castro, et al. Cardiovasc Drugs Ther. 2022;36(3):547-560. PMC8181544, F2
Automatic matches of the figure's words to Homo sapiens gene names (unchecked): ACE2, C3, C5

Caption: Therapeutic strategies to improve outcomes in COVID-19 patients may include molecules addressing different targets involved in the pathogenesis of the disease. The battery of therapeutic compounds include the following: antivirals (remdesivir, convalescent plasma), molecules with effects against the inflammatory pathways (corticosteroids, tocilizumab, baricitinib), anticoagulants (heparins, DOAC), complement inhibitors (eculizumab, anti-complement C3 antibodies), or compounds reducing endothelial damage (defibrotide, Ang-II pathway antagonists, ACE inhibitors)
